Relations of Homo sapiens P2RY13 in Comparative Toxicogenomics Database, through Pathway Commons

P2RY13 is affected by 2,3,7,8-tetrachlorodibenzodioxine [PMID 27913140]; Arsenic Trioxide [PMID 25258189]; all-trans-retinoic acid [PMID 33167477]; cadmium atom [PMID 35301059]; nickel atom [PMID 23195993, 24768652, 25583101]; ozone [PMID 35430440].